Riboflavin biosynthesis in Thermoanaerobacter sp. (strain X514)

Class: Cofactor biosynthesis

Sub-pathway: 2-hydroxy-3-oxobutyl phosphate from D-ribulose 5-phosphate
Step 1 of 1: Riboflavin biosynthesis protein RibBA, gene ribBA (Teth514_0022), UniProt B0K0Y9, EC 4.1.99.12, 3.5.4.25
  D-ribulose 5-phosphate = (2S)-2-hydroxy-3-oxobutyl phosphate + formate + H(+) [RHEA:18457]
  GTP + 4 H2O = 2,5-diamino-6-hydroxy-4-(5-phosphoribosylamino)-pyrimidine + formate + 2 phosphate + 3 H(+) [RHEA:23704]
  Cofactors: Mg(2+), Mn(2+), Zn(2+)
  Function: Catalyzes the conversion of D-ribulose 5-phosphate to formate and 3,4-dihydroxy-2-butanone 4-phosphate.
  Function: Catalyzes the conversion of GTP to 2,5-diamino-6-ribosylamino-4(3H)-pyrimidinone 5'-phosphate (DARP), formate and pyrophosphate.
  Evidence for the pathway: by sequence model

Sub-pathway: 5-amino-6-(D-ribitylamino)uracil from GTP
Step 1 of 4: Riboflavin biosynthesis protein RibBA, gene ribBA (Teth514_0022), UniProt B0K0Y9, EC 4.1.99.12, 3.5.4.25
  D-ribulose 5-phosphate = (2S)-2-hydroxy-3-oxobutyl phosphate + formate + H(+) [RHEA:18457]
  GTP + 4 H2O = 2,5-diamino-6-hydroxy-4-(5-phosphoribosylamino)-pyrimidine + formate + 2 phosphate + 3 H(+) [RHEA:23704]
  Cofactors: Mg(2+), Mn(2+), Zn(2+)
  Function: Catalyzes the conversion of D-ribulose 5-phosphate to formate and 3,4-dihydroxy-2-butanone 4-phosphate.
  Function: Catalyzes the conversion of GTP to 2,5-diamino-6-ribosylamino-4(3H)-pyrimidinone 5'-phosphate (DARP), formate and pyrophosphate.
  Evidence for the pathway: by sequence model

Sub-pathway: riboflavin from 2-hydroxy-3-oxobutyl phosphate and 5-amino-6-(D-ribitylamino)uracil
Step 1 of 2: 6,7-dimethyl-8-ribityllumazine synthase, gene ribH (Teth514_0023), UniProt B0K0Z0, EC 2.5.1.78
  (2S)-2-hydroxy-3-oxobutyl phosphate + 5-amino-6-(D-ribitylamino)uracil = 6,7-dimethyl-8-(1-D-ribityl)lumazine + phosphate + 2 H2O + H(+) [RHEA:26152]
  Function: Catalyzes the formation of 6,7-dimethyl-8-ribityllumazine by condensation of 5-amino-6-(D-ribitylamino)uracil with 3,4-dihydroxy-2-butanone 4-phosphate. This is the penultimate step in the biosynthesis of riboflavin.
  Evidence for the pathway: by sequence model
